Pathway figure: Mitochondrial metabolism regulates macrophage biology
Paper: Mitochondrial metabolism regulates macrophage biology. Yafang Wang, et al. J Biol Chem. 2021 Jul;297(1):100904. PMC8294576, F3
Automatic matches of the figure's words to Homo sapiens gene names (unchecked): RET, CGAS, IRF3, HIF1A, NLRP3, IL1B, TLR9

Caption: Mitochondrial stress and mtROS in the inflammatory response. Mitochondrial dysfunction including mtROS generation, reduced ATP synthesis and glutathione levels, and mtDNA release into the cytosol may all lead to mitochondrial stress. Cytoplasmic mtDNA can stimulate type I IFN responses via the cGAS-STING-IRF3 pathway and activate NLRP3 inflammasome and TLR9 pathway to increase proinflammatory cytokines production. mtROS production has been shown to cause DNA damage, unfolded protein response (UPR), and inflammatory responses through HIF-1α and MAPK/NF-κB pathways in LPS-stimulated macrophages.
